Candidate Homo sapiens genes, from OCR of the figure and alias matching: ADAM17, ACE, GPR37, TRPV2

Caption: Signalling pathways of head activator. Head activator peptide context-dependently activates two functionally different signalling pathways—a mitotic and a neuromorphogenic cascade. The central receptor for both cascades is the SorLA transmembrane protein. It forms a complex with an inhibitory GPCR to initiate mitosis, or a stimulatory GPCR (potentially GPR37) to induce neuronal differentiation. In the neuromorphogenic pathway, a Gs protein activates the adenylyl cyclase (AC) to synthesise cyclic adenosine monophosphate (cAMP) as a second messenger, which in turn modulates the expression of target genes through the CREB transcription factor. In the mitotic pathway, a Gi protein is activated, leading to a depletion of the cAMP concentration. In parallel, the Gi protein activates the phosphoinositide 3 kinase (PI3K), which activates the GRC/TRPV2 calcium channel. The resulting calcium influx activates the calmodulin kinase (CAMK), which induces an externalisation of the calcium-dependent potassium channel (KCa) and consequently a calcium-dependent potassium efflux and hyperpolarisation. Following the ion rearrangements and kinase activations, mitosis occurs, likely accompanied by transcription factors regulating the necessary genes
Paper: From Hydra to Humans: Head Activator in Neurogenesis and Neurorepair. Andrii Klymenko, et al. Cells. 2026 Apr;15(7). PMC13072300, F6
Pathway figure: Signalling pathways of head activator
